EC 4.2.1.47: GDP-mannose 4,6-dehydratase (BRENDA) (part 1 of 2)
Reaction: GDP-alpha-D-mannose = GDP-4-dehydro-alpha-D-rhamnose + H2O
Class: Lyases > Carbon-oxygen lyases > Hydro-lyases
Synonyms: Guanosine 5'-diphosphate-D-mannose oxidoreductase, Guanosine diphosphomannose oxidoreductase, Guanosine diphosphomannose 4,6-dehydratase, GDP-D-mannose dehydratase, GDP-D-mannose 4,6-dehydratase, GDP-D-mannose 4-oxido-6-reductase, GDP-mannose 4,6-dehydratase, GDP-mannose dehydratase, GMD, Dm-gmd, ORF13.7, L-GMD, M-GMD, S-GMD, MUR1, GDP-alpha-D-mannose 4,6-dehydratase, GDP-mannose dehydrogenase, PBCV-1 GMD, GDP-D-mannose-4,6-dehydratase, ATCV-1GMD, GDP-mannose 4, 6-dehydratase, guanosine 5'-diphosphate-D-mannose 4,6-dehydratase, bceN, GDP-mannose-4,6-dehydratase, GMDS, GDP-mannose 4,6 dehydratase
BRENDA pathways: d-mannose degradation
KEGG pathways: Amino sugar and nucleotide sugar metabolism; Fructose and mannose metabolism
MetaCyc pathways: GDP-6-deoxy-D-talose biosynthesis; GDP-D-perosamine biosynthesis; GDP-D-rhamnose biosynthesis; GDP-L-colitose biosynthesis; GDP-L-fucose biosynthesis I (from GDP-D-mannose); GDP-N-acetyl-alpha-D-perosamine biosynthesis; GDP-N-formyl-alpha-D-perosamine biosynthesis; GDP-mycosamine biosynthesis

Protein:
- Bacteria, Embryophyta, Metazoa, Escherichia coli, Klebsiella pneumoniae, Aggregatibacter actinomycetemcomitans, Arabidopsis thaliana, Pseudomonas aeruginosa, Paramecium bursaria chlorella virus, Acanthocystis turfacea chlorella virus 1, Paramecium bursaria Chlorella virus-1, Nicotiana benthamiana, Homo sapiens, Drosophila melanogaster [Ripka 1986, Elbein 1965, Sullivan 1998, Sturla 1997, Yamamoto 1993, Tonetti 1998, Suzuki 2002, Nakayama 2003, Webb 2004, Somoza 2000, Rosano 2006, Tatnell 1993, Leitao 1993, Byun 2007, Fruscione 2008, Chin 2013, Matsuo 2014, Bisht 2012, Nakayama 2013, Ayukawa 2012]
- ATCC 29148D-5; Bacteroides thetaiotaomicron, Bacteroides thetaiotaomicron VPI-5482 [Jang 2010]
- Phaseolus aureus, mung bean; Phaseolus vulgaris [Liao 1972]
- bovine; Bos taurus [Tonetti 1998]
- brewer's yeast; Saccharomyces cerevisiae [Oths 1990]
- chinese hamster; Cricetulus griseus [Ripka 1986]
- human; Homo sapiens [Sullivan 1998, Tonetti 1998]
- pig; Sus scrofa [Broschat 1985, Tonetti 1998]
- polychaete worm; Nereis sp. [Tonetti 1998]
- gca (B4EFL2); Burkholderia cepacia, Burkholderia cepacia J2315 [Sousa 2013]
- GMD (B7XH28); Nicotiana benthamiana [Matsuo 2011]
- gmd (D3JU53); Mortierella alpina [Ren 2010]
- gmd (Q51366); Pseudomonas aeruginosa [King 2009]
- GMDS (O60547); Homo sapiens [Bisso 1999]
- GMDS (O60547) (human); Homo sapiens [Sturla 1998]
- GMDS (Q8K3X3); Cricetulus griseus [Kanda 2007]
- MUR1 (P93031); Arabidopsis thaliana [Mulichak 2002]
- MUR1 (P93031) (Thale cress); Arabidopsis thaliana [Bonin 1997]
- MUR1 (P93031), GMD1 (Q9SNY3) (MUR1 (P93031): syncytia induced by nematode Heterodera schachtii; GMD1 (Q9SNY3): syncytia induced by nematode Heterodera schachtii); Arabidopsis thaliana [Siddique 2009]

Reaction and mechanism:
- GDP-alpha-D-mannose = GDP-4-dehydro-alpha-D-rhamnose + H2O (mechanism); Pseudomonas aeruginosa, Escherichia coli [Webb 2004, Somoza 2000]

Natural substrates and products:
- co-expression and activities of GDP-mannose 4,6-dehydratase and GDP-L-fucose synthetase lead toptoduction of GDP-L-fucose; Bacteroides thetaiotaomicron, Bacteroides thetaiotaomicron VPI-5482 [Jang 2010]
- enzyme is involved in modification of structural proteins; Paramecium bursaria chlorella virus [Rosano 2006]
- first step in the de novo pathway of GDP-L-fucose biosynthesis; Arabidopsis thaliana [Mulichak 2002]
- key step in the de novo pathway of GDP-L-fucose biosynthesis; Homo sapiens [Bisso 1999]
- GDP-alpha-D-mannose -> GDP-4-dehydro-alpha-D-rhamnose + H2O; Escherichia coli, Burkholderia cepacia, Burkholderia cepacia J2315, Drosophila melanogaster [Chin 2013, Sousa 2013, Ayukawa 2012]
- GDP-mannose -> GDP-4-dehydro-6-deoxy-D-mannose + H2O (key regulatory enzyme controlling alginate biosynthesis in mucoid strain of pseudomonas aeruginosa); Pseudomonas aeruginosa [Tatnell 1993]
- GDP-mannose -> GDP-4-keto-6-deoxy mannose + H2O; Mortierella alpina [Ren 2010]
- GDPmannose -> ?; Cricetulus griseus, Bacteria, Embryophyta, Sus scrofa, Phaseolus vulgaris, Saccharomyces cerevisiae, Escherichia coli, Klebsiella pneumoniae, Arabidopsis thaliana, Homo sapiens, Bos taurus, Metazoa, Nereis sp. [Ripka 1986, Broschat 1985, Liao 1972, Oths 1990, Sullivan 1998, Sturla 1997, Yamamoto 1993, Bonin 1997, Tonetti 1998]
- GDPmannose -> ? (GDPfucose synthesis); Metazoa [Ripka 1986]
- GDPmannose -> ? (synthesis of cell wall lipopolysaccharides); Escherichia coli [Elbein 1965]
- GDPmannose -> ? (synthesis of various glycoconjugates); Homo sapiens [Sullivan 1998, Sturla 1998]

Substrates and products:
- GDP-4-dehydro-6-deoxy-D-mannose -> GDP-D-rhamnose (i.e., GDP-6-deoxy-D-lyxo-hexos-4-ulose); Pseudomonas aeruginosa [King 2009]
- GDP-D-mannose -> GDP-4-dehydro-6-deoxy-D-mannose + H2O; Paramecium bursaria Chlorella virus-1, Acanthocystis turfacea chlorella virus 1 [Fruscione 2008]
- GDP-mannose -> GDP-4-dehydro-6-deoxy-D-mannose + H2O; Cricetulus griseus, Bacteria, Embryophyta, Metazoa, Sus scrofa, Phaseolus vulgaris, Escherichia coli, Homo sapiens, Klebsiella pneumoniae, Arabidopsis thaliana, Bos taurus, Nereis sp., Aggregatibacter actinomycetemcomitans, Aggregatibacter actinomycetemcomitans SUNYaB 75, Pseudomonas aeruginosa, Mortierella alpina [Ripka 1986, Broschat 1985, Liao 1972, Elbein 1965, Sullivan 1998, Sturla 1997, Sturla 1998, Yamamoto 1993, Bonin 1997, Tonetti 1998, Suzuki 2002, Bisso 1999, Nakayama 2003, Webb 2004, Somoza 2000, Ren 2010]
- GDP-mannose -> GDP-4-dehydro-6-deoxy-D-mannose + H2O (ATCV-1GMD has no reductase activity); Paramecium bursaria Chlorella virus-1, Acanthocystis turfacea chlorella virus 1 [Fruscione 2008]
- GDP-mannose -> GDP-4-dehydro-6-deoxy-D-mannose + H2O (is a bifunctional 4,6-dehydratase, and a stereospecific 4-reductase. A conserved amino acid side chain (Arg185) may be crucial for orienting substrate and cofactor); Pseudomonas aeruginosa [King 2009]
- GDP-mannose -> GDP-4-dehydro-6-deoxy-D-mannose + H2O (stereochemistry and mechanism); Saccharomyces cerevisiae [Oths 1990]
- GDPmannose -> GDP-4-dehydro-6-deoxy-D-mannose + H2O; Arabidopsis thaliana [Mulichak 2002]

Cofactors:
- the enzyme has a very low affinity for NADP+; Paramecium bursaria Chlorella virus-1, Acanthocystis turfacea chlorella virus 1 [Fruscione 2008]
- unaffected by NAD+ or NADP+; Burkholderia cepacia [Sousa 2013]
- NAD+; Mortierella alpina [Ren 2010]
- NADP+; Escherichia coli, Klebsiella pneumoniae, Mortierella alpina [Sturla 1997, Ren 2010]
- NADP+ (one NADP+ per monomer); Escherichia coli [Somoza 2000]
- NADP+ (strict requirement, cannot be substituted by NAD+); Escherichia coli, Homo sapiens, Klebsiella pneumoniae [Sullivan 1998, Yamamoto 1993]
- NADP+ (tightly bound, 1 mol per homodimer); Homo sapiens [Bisso 1999]
- NADPH; Pseudomonas aeruginosa [Webb 2004]
- NADPH (addition of NADPH results in the gradual, His6-GMD-dependent reduction of GDP-6-deoxy-D-lyxo-hexos-4-ulose to GDP-D-rhamnose); Pseudomonas aeruginosa [King 2009]
- NADPH (dependent on); Paramecium bursaria Chlorella virus-1, Acanthocystis turfacea chlorella virus 1 [Fruscione 2008]
- NADPH (the enzymatically active proteins contain tightly bound NADPH that essential for maintaining the oligomerization status as well as for the stabilization and function of the enzyme); Paramecium bursaria Chlorella virus-1 [Fruscione 2008]
- NADPH (the enzymatically active proteins contain tightly bound NADPH that is essential for maintaining the oligomerization status as well as for the stabilization and function of the enzyme); Acanthocystis turfacea chlorella virus 1 [Fruscione 2008]

Metals and ions:
- GMD activity is not affected by Ca2+ at 5 mM; Mortierella alpina [Ren 2010]
- divalent cations are not required for GMD activity; Mortierella alpina [Ren 2010]
- Ca2+ (activates); Escherichia coli [Sturla 1997]
- Mg2+ (5 mM, activity is significantly enhanced); Mortierella alpina [Ren 2010]
- Mg2+ (activates); Escherichia coli [Sturla 1997]
- Mg2+ (activates at 5 mM); Mortierella alpina [Ren 2010]
- Mg2+ (required for activity, the enzyme inactive in its absence); Burkholderia cepacia [Sousa 2013]

Activators (+):
- specific activity activity of GDP-mannose dehydrogense increases with dissolved oxygen tension of up to 25% of air saturation and maintains the maximal value up to at least 70% of air saturation; Pseudomonas aeruginosa [Leitao 1993]
- dithiothreitol (enhances GMD activity by 2.3fold); Mortierella alpina [Ren 2010]
- DTT (enhances GMD activity by 2.3fold); Mortierella alpina [Ren 2010]
- NADPH (activates); Escherichia coli, Homo sapiens [Sullivan 1998]
- Pyridine nucleotides; Escherichia coli [Elbein 1965]

Inhibitors (-):
- is not affected by Ca2+ and Mn2+; Mortierella alpina [Ren 2010]
- Ca2+ (50% inhibition); Phaseolus vulgaris [Liao 1972]
- Co2+ (5 mM, strong inhibition; strong inhibition at 5 mM); Mortierella alpina [Ren 2010]
- Co2+ (90% inhibition); Phaseolus vulgaris [Liao 1972]
- Cu2+ (5 mM, strong inhibition; strong inhibition at 5 mM); Mortierella alpina [Ren 2010]
- Fe2+ (5 mM, strong inhibition; strong inhibition at 5 mM); Mortierella alpina [Ren 2010]
- GDP (27% inhibition); Sus scrofa [Broschat 1985]
- GDP (competitive); Homo sapiens [Bisso 1999]
- GDP (no inhibition); Escherichia coli [Sturla 1997]
- GDP-alpha-D-mannose (substrate inhibition); Burkholderia cepacia [Sousa 2013]
- GDP-D-glucose (35% inhibition); Sus scrofa [Broschat 1985]
- GDP-D-glucose (Ki: 0.084 mM); Phaseolus vulgaris [Liao 1972]
- GDP-D-glucose (up to 34% inhibition); Escherichia coli [Sturla 1997]
- GDP-fucose (competitive inhibition); Escherichia coli [Somoza 2000]
- GDP-L-fucose; Escherichia coli, Homo sapiens, Klebsiella pneumoniae [Sullivan 1998, Sturla 1997, Yamamoto 1993]
- GDP-L-fucose (2% inhibition); Sus scrofa [Broschat 1985]
- GDP-L-fucose (non-competitive); Homo sapiens [Bisso 1999]
- GDP-L-fucose (up to 73% inhibition); Escherichia coli [Sturla 1997]
- GDP-L-glucose (competitive); Homo sapiens [Bisso 1999]
- GDP-mannose; Pseudomonas aeruginosa [King 2009]
- GMP (90% inhibition); Phaseolus vulgaris [Liao 1972]
- GTP (58% inhibition); Sus scrofa [Broschat 1985]
- GTP (Ki: 0.186 mM); Phaseolus vulgaris [Liao 1972]
- ITP (90% inhibition); Phaseolus vulgaris [Liao 1972]
- Mg2+ (high concentrations of MgCl2 (25 mM) have an inhibitory effect on enzyme activity); Burkholderia cepacia [Sousa 2013]
- Mn2+ (90% inhibition); Phaseolus vulgaris [Liao 1972]
- NADP+ (conversion of NADPH to NADP+ results in complete inactivation of the enzyme); Acanthocystis turfacea chlorella virus 1, Paramecium bursaria Chlorella virus-1 [Fruscione 2008]
- Ni2+ (90% inhibition); Phaseolus vulgaris [Liao 1972]
- p-chloromercuriphenylsulfonate; Escherichia coli [Elbein 1965]
- p-hydroxymercuribenzoate; Phaseolus vulgaris [Liao 1972]

Ki:
- 0.002859 mM for GDP-mannose (pH 7.5, 37°C); Pseudomonas aeruginosa [King 2009]
- 0.0113 mM for GDP-L-fucose (pH 8); Homo sapiens [Bisso 1999]
- 0.0789 mM for GDP-fucose (pH 7, 37°C); Escherichia coli [Somoza 2000]
- 0.084 mM for GDP-D-glucose; Phaseolus vulgaris [Liao 1972]
- 0.186 mM for GTP; Phaseolus vulgaris [Liao 1972]
- 2.913 mM for GDP-alpha-D-mannose (at pH 7.4 and 25°C, in the presence of 1 mol MgCl2 per mol of protein); Burkholderia cepacia [Sousa 2013]

KM:
- 0.003 mM for GDPmannose; Homo sapiens [Sturla 1998]
- 0.0035 mM for GDP-mannose (pH 8, isoenzyme M-GMD); Homo sapiens [Bisso 1999]
- 0.00364 mM for GDP-mannose (pH 8, isoenzyme L-GMD); Homo sapiens [Bisso 1999]
- 0.0038 mM for GDPmannose; Sus scrofa [Broschat 1985]
- 0.01402 mM for GDP-mannose (pH 7.5, 37°C); Pseudomonas aeruginosa [King 2009]
- 0.028 mM for GDPmannose; Phaseolus vulgaris [Liao 1972]
- 0.08 mM for GDPmannose; Homo sapiens [Sullivan 1998]
- 0.11 mM for GDP-mannose (pH 7, 37°C, T133V mutant); Escherichia coli [Somoza 2000]
- 0.222 mM for GDPmannose (determined with fusion protein); Escherichia coli [Sturla 1997]
- 0.26 mM for GDPmannose; Escherichia coli [Sullivan 1998]
- 0.28 mM for GDP-mannose (pH 7, 37°C, wild-type); Escherichia coli [Somoza 2000]
- 0.501 mM for GDP-mannose (pH 7, 37°C, K161A mutant); Escherichia coli [Somoza 2000]
- 0.55 mM for GDPmannose; Escherichia coli [Elbein 1965]
- 0.77 mM for GDP-mannose (pH 8.0, 37°C); Mortierella alpina [Ren 2010]
- 0.77 mM for GDP-mannose (recombinant enzyme, pH 8.0, 37°C); Mortierella alpina [Ren 2010]
- 1.02 mM for GDP-mannose (pH 7, 37°C, Y157F mutant); Escherichia coli [Somoza 2000]
- 1.024 mM for GDP-alpha-D-mannose (at pH 7.4 and 25°C, in the presence of 1 mol MgCl2 per mol of protein); Burkholderia cepacia [Sousa 2013]

kcat:
- 0.0015 s-1 for GDP-mannose (pH 7, 37°C, T133V mutant); Escherichia coli [Somoza 2000]
- 0.0019 s-1 for GDP-mannose (pH 7, 37°C, Y157F mutant); Escherichia coli [Somoza 2000]
- 0.0053 s-1 for GDP-mannose (pH 7, 37°C, K161A mutant); Escherichia coli [Somoza 2000]
- 0.8 s-1 for GDP-mannose (pH 8, M-GMD and L-GMD); Homo sapiens [Bisso 1999]
- 1 s-1 for GDP-alpha-D-mannose (at pH 7.4 and 25°C, in the presence of 1 mol MgCl2 per mol of protein); Burkholderia cepacia [Sousa 2013]
- 5 s-1 for GDP-mannose (pH 7, 37°C, wild-type); Escherichia coli [Somoza 2000]
- 5.96 s-1 for GDP-mannose (pH 8.0, 37°C); Mortierella alpina [Ren 2010]
- 5.96 s-1 for GDP-mannose (recombinant enzyme, pH 8.0, 37°C); Mortierella alpina [Ren 2010]
- 8.82 s-1 for GDP-mannose (pH 7.5, 37°C); Pseudomonas aeruginosa [King 2009]

kcat/KM:
- 0.977 mM-1 s-1 for GDP-alpha-D-mannose (at pH 7.4 and 25°C, in the presence of 1 mol MgCl2 per mol of protein); Burkholderia cepacia [Sousa 2013]
- 630 mM-1 s-1 for GDP-mannose (pH 7.5, 37°C); Pseudomonas aeruginosa [King 2009]

Specific activity:
- 0.036 µmol/min/mg; Sus scrofa [Broschat 1985]
- 0.11 µmol/min/mg; Homo sapiens [Sullivan 1998]
- 0.48 µmol/min/mg; Paramecium bursaria Chlorella virus-1 [Fruscione 2008]
- 0.63 µmol/min/mg; Acanthocystis turfacea chlorella virus 1 [Fruscione 2008]
- 0.7 µmol/min/mg; Homo sapiens [Sturla 1998]
- 0.73 µmol/min/mg; Escherichia coli [Sullivan 1998]
- 2.3 µmol/min/mg (determined with fusion protein); Escherichia coli [Sturla 1997]
- 7.09 µmol/min/mg; Klebsiella pneumoniae [Yamamoto 1993]
- 8.4 µmol/min/mg; Escherichia coli [Elbein 1965]

Function:
- evolution (GMD belongs to the reductase-epimerase-dehydrogenase superfamily which has a catalytic triad, Ser-Tyr-Lys, that is highly conserved); Bacteroides thetaiotaomicron [Jang 2010]
- malfunction (mutations in this enzyme participate in the progression of colorectal cancer); Homo sapiens [Nakayama 2013]
- metabolism (GMD catalyzes the first step in the de novo synthesis pathways of GDP-L-fucose, overview); Mortierella alpina [Ren 2010]
- metabolism (the enzyme is required for Fng-dependent Notch signaling and the fucosylation of bulk proteins); Drosophila melanogaster [Ayukawa 2012]
- metabolism (the enzyme is required for the first step of fucose synthesis. The enzyme is a cytosolic partner of tankyrase 1 that inhibits its poly(ADP-ribose) polymerase activity and influences its stability); Homo sapiens [Bisht 2012]
- metabolism (the first step of the de novo pathway starting from GDP-D-mannose is a dehydration reaction catalysed by the specific nucleotide-sugar dehydratase GMD resulting in GDP-L-fucose synthesis); Nicotiana benthamiana [Matsuo 2011]
- physiological function (GMD is involved in the breakdown of ingested polysaccharides into a form that could not be absorbed and utilized by the host otherwise); Bacteroides thetaiotaomicron [Jang 2010]

Localisation:
- cytosol; Homo sapiens [Bisht 2012]

Source tissue:
- including cultured cells; Homo sapiens [Sullivan 1998]
- colon; Homo sapiens [Sullivan 1998]
- colorectal cancer cell; Homo sapiens [Nakayama 2013]
- HCT-116 cell; Homo sapiens [Nakayama 2013]
- heart; Homo sapiens [Sullivan 1998]
- kidney; Homo sapiens [Sullivan 1998]
- leaf; Nicotiana benthamiana [Matsuo 2014]
- liver; Homo sapiens [Sullivan 1998]
- lymphocyte; Homo sapiens [Sturla 1998]
- ovary; Cricetulus griseus [Ripka 1986]
- pancreas; Homo sapiens [Sullivan 1998]
- prostate gland; Homo sapiens [Sullivan 1998]
- root; Arabidopsis thaliana [Siddique 2009]
- seedling; Arabidopsis thaliana [Siddique 2009]
- small intestine; Homo sapiens [Sullivan 1998]
- thymus; Homo sapiens [Sullivan 1998]
- thyroid gland; Sus scrofa [Broschat 1985]

Variants:
- deletion of alpha-1,3-fucose and alpha-1,4-fucose residues in Nicotiana benthamiana plants N-glycans by repression of the GMD gene using virus-induced gene silencing and RNA interference, GMD expression analysis, and MALDI-TOF-mass spectrometric analysis of N-glycans in wild-type and mutant plants, overview; Nicotiana benthamiana [Matsuo 2011]
- K161A (3000fold reduced kcat); Escherichia coli [Somoza 2000]
- T133V (3000fold reduced kcat); Escherichia coli [Somoza 2000]
- Y157F (3000fold reduced kcat); Escherichia coli [Somoza 2000]

Subunits:
- NADPH is essential for maintaining the oligomerization status; Paramecium bursaria Chlorella virus-1, Acanthocystis turfacea chlorella virus 1 [Fruscione 2008]
- x * 40000, SDS-PAGE; Homo sapiens [Bisht 2012]
- x * 42000, SDS-PAGE; Escherichia coli [Chin 2013]
- dimer (2 * 42000); Klebsiella pneumoniae [Yamamoto 1993, Tonetti 1998]
- dimer (L-GMD and M-GMD form a homodimer, M-GMD: 2 * 40200, SDS-PAGE); Homo sapiens [Bisso 1999]
- dimer (homodimer, gel filtration, equilibrium ultracentrifugation experiments); Escherichia coli [Somoza 2000]
- hexamer (6 * 41500, SDS-PAGE); Sus scrofa [Broschat 1985]
- hexamer (6 * 42000, SDS-PAGE); Escherichia coli [Sturla 1997]
- tetramer; Burkholderia cepacia [Sousa 2013]
- tetramer (gel filtration, crystallization experiments); Arabidopsis thaliana [Mulichak 2002]
- tetramer (homotetramer, crystallization experiments); Pseudomonas aeruginosa [Webb 2004]
- trimer (3 * 45000, SDS-PAGE); Mortierella alpina [Ren 2010]
- trimer (3 * 45000, recombinant His-tagged GMD, SDS-PAGE, 3 * 41200, about, sequence calculation); Mortierella alpina [Ren 2010]

Molecular weight:
- 110000 Da (gel filtration); Klebsiella pneumoniae [Yamamoto 1993]
- 120000 Da (sedimentation equilibrium centrifugation); Phaseolus vulgaris [Liao 1972]
- 140000 Da (gel filtration); Mortierella alpina [Ren 2010]
- 140000 Da (recombinant His-tagged GMD, native PAGE); Mortierella alpina [Ren 2010]
- 162000 Da (gel filtration); Burkholderia cepacia [Sousa 2013]
- 250000 Da (gel filtration); Escherichia coli [Sturla 1997]
- 251000 Da (sedimentation equilibrium centrifugation); Sus scrofa [Broschat 1985]
- 38700 Da (isoenzyme S-GMD, SDS-PAGE); Homo sapiens [Bisso 1999]
- 40000 Da (x * 40000, SDS-PAGE); Homo sapiens [Bisht 2012]
- 40200 Da (isoenzyme M-GMD, SDS-PAGE); Homo sapiens [Bisso 1999]
- 41200 Da (3 * 45000, recombinant His-tagged GMD, SDS-PAGE, 3 * 41200, about, sequence calculation); Mortierella alpina [Ren 2010]
- 41500 Da (6 * 41500, SDS-PAGE); Sus scrofa [Broschat 1985]
- 42000 Da (2 * 42000); Klebsiella pneumoniae [Yamamoto 1993, Tonetti 1998]
- 42000 Da (6 * 42000, SDS-PAGE); Escherichia coli [Sturla 1997]
- 42000 Da (isoenzyme L-GMD, SDS-PAGE); Homo sapiens [Bisso 1999]
- 42000 Da (x * 42000, SDS-PAGE); Escherichia coli [Chin 2013]
- 45000 Da (3 * 45000, SDS-PAGE); Mortierella alpina [Ren 2010]
- 45000 Da (3 * 45000, recombinant His-tagged GMD, SDS-PAGE, 3 * 41200, about, sequence calculation); Mortierella alpina [Ren 2010]
- 80000 Da (isoenzyme M-GMD, dimeric form, gel filtration); Homo sapiens [Bisso 1999]
- 87000 Da (gel filtration); Paramecium bursaria Chlorella virus-1 [Fruscione 2008]

pH optimum:
- 7; Escherichia coli [Elbein 1965]
- 7-7.5; Klebsiella pneumoniae [Yamamoto 1993]
- 7.1; Sus scrofa [Broschat 1985]
- 7.5; Cricetulus griseus, Homo sapiens [Ripka 1986, Bisso 1999]
- 7.6 (assay at); Arabidopsis thaliana [Bonin 1997]
- 8; Escherichia coli [Sturla 1997]
- 9; Mortierella alpina [Ren 2010]
- 9 (recombinant enzyme); Mortierella alpina [Ren 2010]

pH range:
- 5-11 (pH 5: 45% of maximal activity, pH 11: 75% of maximal activity); Mortierella alpina [Ren 2010]
- 5-9.2; Phaseolus vulgaris [Liao 1972]
- 5.5-8; Escherichia coli [Sullivan 1998]
- 6.5-8; Sus scrofa [Broschat 1985]

Temperature optimum:
- 25 °C (assay at); Klebsiella pneumoniae [Yamamoto 1993]
- 37 °C; Mortierella alpina [Ren 2010]
- 37 °C (assay at); Sus scrofa, Phaseolus vulgaris, Escherichia coli, Homo sapiens, Arabidopsis thaliana [Broschat 1985, Liao 1972, Sullivan 1998, Bonin 1997]
- 37 °C (recombinant enzyme); Mortierella alpina [Ren 2010]

Temperature range:
- 25-55 °C (25°C: about 60% of maximal activity, 55°C: about 70% of maximal activity); Mortierella alpina [Ren 2010]

Thermal stability:
- unstable to freezing except at high sucrose concentration; Sus scrofa [Broschat 1985]
- 25 °C (His6-GMD loses activity slowly in the course of enzyme-substrate incubations, particularly at 37°C, but 4,6-dehydratase activity is still detectable after incubation for 16 h at 25°C); Pseudomonas aeruginosa [King 2009]
- 4 °C (stable for 1 day, 50% loss of activity); Sus scrofa [Broschat 1985]

Stability:
- NADPH is essential for stabilization and function of the enzyme; Paramecium bursaria Chlorella virus-1, Acanthocystis turfacea chlorella virus 1 [Fruscione 2008]
- very unstable; Escherichia coli [Sturla 1997]

Storage:
- -15°C, 15 months, 40% loss of activity; Escherichia coli [Elbein 1965]
- -15°C, 70% ammonium sulfate solution, several weeks; Phaseolus vulgaris [Liao 1972]
- -20¦C, 2 M sucrose, 4 months; Sus scrofa [Broschat 1985]
- -80°C, 25% glycerol, 1 year; Pseudomonas aeruginosa [King 2009]
- 4°C, presence of reducing agents, 36 h, 50% loss of activity; Homo sapiens [Bisso 1999]

Oxidation stability:
- enzyme is not very sensitive to oxidative inactivation. Specific activity activity of GDP-mannose dehydrogense increases with dissolved oxygen tension of up to 25% of air saturation and maintains the maximal value up to at least 70% of air saturation; Pseudomonas aeruginosa [Leitao 1993]

Crystal structure:
- complexed with NADPH and GDP, hanging drop vapor diffusion method; Pseudomonas aeruginosa [Webb 2004]
- crystal structure at 3.8 A resolution; Paramecium bursaria chlorella virus [Rosano 2006]
- hanging drop vapor diffusion method; Escherichia coli [Somoza 2000]
- hanging drop vapor diffusion method, complexed with NADPH, GDP and GDP-D-rhamnose; Arabidopsis thaliana [Mulichak 2002]

Cloning:
- as fusion protein; Escherichia coli [Sturla 1997]
- coexpression with GDP-4-keto-6-deioxymannose-3,5-epimerase-4-reductase, which is required for enzymatic activity after expresseion in Saccharomyces cerevisiae; Arabidopsis thaliana [Nakayama 2003]
- expressed in Corynebacterium glutamicum strain ATCC 13032; Escherichia coli [Chin 2013]
- expressed in Escherichia coli; Aggregatibacter actinomycetemcomitans [Suzuki 2002]
- expressed in Escherichia coli as glutathione S-transferase fusion protein; Paramecium bursaria Chlorella virus-1, Acanthocystis turfacea chlorella virus 1 [Fruscione 2008]
- expressed in Escherichia coli BL21(DE3) cells; Burkholderia cepacia [Sousa 2013]
- expression in Agrobacterium tumefaciens; Arabidopsis thaliana [Siddique 2009]
- expression in Escherichia coli; Homo sapiens, Arabidopsis thaliana, Paramecium bursaria Chlorella virus-1, Acanthocystis turfacea chlorella virus 1 [Sullivan 1998, Bonin 1997, Fruscione 2008]
- GDP-D-mannose-4,6-dehydratase and GDP-4-keto-6-deoxymannose 3, 5-epimerase 4-reductase, the two crucial enzymes for the de novo GDP-L-fucose biosynthesis, are overexpressed in recombinant Escherichia coli by constructing inducible overexpression vectors. Optimum expression conditions in recombinant Escherichia coli BL21(DE3) are 25°C and 0.1 mM isopropyl-beta-D-thioglucopyranoside. Maximum GDP-L-fucose concentration of 38.9 mg/l is obtained in a glucose-limited fed-batch cultivation, and it is enhanced further by coexpression of NADPH-regenerating glucose-6-phosphate dehydrogenase encoded by the zwf gene to achieve 55.2 mg/l GDP-L-fucose under the same cultivation condition; Escherichia coli [Byun 2007]
- GMD DNA and amino acid sequence determination and analysis; Nicotiana benthamiana [Matsuo 2011]
- GMD sequence determination and analysis, sequence comparison and phylogenetic tree, functional overexpression of soluble GMD in Escherichia coli strain BL21(DE3) from an IPTG-inducible expression vector, optimum expression conditions are 30°C and 0.1 mM IPTG; Bacteroides thetaiotaomicron [Jang 2010]
- His6-GMD expressed from the pQE-30-gmd vector; Pseudomonas aeruginosa [King 2009]
- into pET28a+ to construct pLW1534, expressed in Escherichia coli BL21 as His-tagged fusion protein; Mortierella alpina [Ren 2010]
- L-GMD, S-GMD and M-GMD, expressed in Escherichia coli; Homo sapiens [Bisso 1999]
- recombinant expression of His-tagged GMD in Escherichia coli; Mortierella alpina [Ren 2010]

References:
[Ripka 1986] Ripka, J.; Adamany, A.; Stanley, P. Two chinese hamster ovary glycosylation mutants affected in the conversion of GDP-mannose to GDP-fucose (1986), Arch. Biochem. Biophys., 249, 533-545.
[Broschat 1985] Broschat, K.O.; Chang, S.; Serif, G. Purification and characterization of GDP-D-mannose 4,6 dehydratase from porcine thyroid (1985), Eur. J. Biochem., 153, 397-401.
[Liao 1972] Liao, T.H.; Barber, G.A. Purification of guanosine 5'-diphosphate d-mannose oxidoreductase from Phaseolus vulgaris (1972), Biochim. Biophys. Acta, 276, 85-93.
[Elbein 1965] Elbein, A.D.; Heath, E.C. The biosynthesis of cell wall lipopolysaccharide in Escherichia coli (1965), J. Biol. Chem., 240, 1926-1931.
[Oths 1990] Oths, P.J.; Mayer, R.M.; Floss, H.G. Stereochemistry and mechanism of the GDP-mannose dehydratase reaction (1990), Carbohydr. Res., 198, 91-100.
[Sullivan 1998] Sullivan, F.X.; Kumar, R.; Kriz, R.; Stahl, M.; Xu, G.Y.; Rouse, G.; Chang, X.J.; Boodhoo, A.; Potvin, B.; Cumming, D.A. Molecular cloning of human GDP-mannose 4,6-Dehydratase and reconstitution of GDP-fucose biosynthesis in vitro (1998), J. Biol. Chem., 273, 8193-8202.
[Sturla 1997] Sturla, L.; Bisso, A.; Zanardi, D.; Benatti, U.; De Flora, A.; Tonetti, M. Expression, purification and characterization of GDP-D-mannose 4,6,-dehydratase from Escherichia coli (1997), FEBS Lett., 412, 126-130.
[Sturla 1998] Sturla, L.; Etzioni, A.; Biso, A.; Zanardi, D.; De Flora, G.; Silengo, L.; De Flora, A.; Tonetti, M. Defective intracellular activity of GDP-D-mannose 4,6-dehydratase in leukocyte adhesion deficiency type II syndrome (1998), FEBS Lett., 429, 274-278.
[Yamamoto 1993] Yamamoto, K.; Katayama, I.; Onoda, Y.; Inami, M.; Kumagai, H.; Tochikura, T. Evidence that the enzyme catalyzing the conversion of guanosine diphosphate D-mannose to a 4-keto sugar nucleotide intermediate requires nicotinamide adenine dinucleotide phosphate (1993), Arch. Biochem. Biophys., 300, 694-698.
[Bonin 1997] Bonin, C.P.; Potter, I.; Vanzin, G.F.; Reiter, W.D. The MUR1 gene of Arabidopsis thaliana encodes an isoform of GDP-D-mannose-4,6-dehydratase, catalyzing the first step in the de novo synthesis of GDP-L-fucose (1997), Proc. Natl. Acad. Sci. USA, 94, 2085-2090.
[Tonetti 1998] Tonetti, M.; Sturla, L.; Bisso, A.; Zanardi, D.; Benatti, U.; De Flora, A. The metabolism of 6-deoxyhexoses in bacterial and animal cells (1998), Biochimie, 80, 923-931.
[Mulichak 2002] Mulichak, A.M.; Bonin, C.P.; Reiter, W.D.; Garavito, R.M. Structure of the MUR1 GDP-mannose 4,6-dehydratase from Arabidopsis thaliana: implications for ligand binding and specificity (2002), Biochemistry, 41, 15578-15589.
[Suzuki 2002] Suzuki, N.; Nakano, Y.; Yoshida, Y.; Nezu, T.; Terada, Y.; Yamashita, Y.; Koga, T. Guanosine diphosphate-4-keto-6-deoxy-D-mannose reductase in the pathway for the synthesis of GDP-6-deoxy-D-talose in Actinobacillus actinomycetemcomitans (2002), Eur. J. Biochem., 269, 5963-5971.
[Bisso 1999] Bisso, A.; Sturla, L.; Zanardi, D.; De Flora, A.; Tonetti, M. Structural and enzymatic characterization of human recombinant GDP-D-mannose-4,6-dehydratase (1999), FEBS Lett., 456, 370-374.
[Nakayama 2003] Nakayama, K.; Maeda, Y.; Jigami, Y. Interaction of GDP-4-keto-6-deoxymannose-3,5-epimerase-4-reductase with GDP-mannose-4,6-dehydratase stabilizes the enzyme activity for formation of GDP-fucose from GDP-mannose (2003), Glycobiology, 13, 673R-680R.
[Webb 2004] Webb, N.A.; Mulichak, A.M.; Lam, J.S.; Rocchetta, H.L.; Garavito, R.M. Crystal structure of a tetrameric GDP-D-mannose 4,6-dehydratase from a bacterial GDP-D-rhamnose biosynthetic pathway (2004), Protein Sci., 13, 529-539.
[Somoza 2000] Somoza, J.R.; Menon, S.; Schmidt, H.; Joseph-McCarthy, D.; Dessen, A.; Stahl, M.L.; Somers, W.S.; Sullivan, F.X. Structural and kinetic analysis of Escherichia coli GDP-mannose 4,6 dehydratase provides insights into the enzyme's catalytic mechanism and regulation by GDP-fucose (2000), Structure Fold. Des., 8, 123-135.
[Rosano 2006] Rosano, C.; Zuccotti, S.; Sturla, L.; Fruscione, F.; Tonetti, M.; Bolognesi, M. Quaternary assembly and crystal structure of GDP-D-mannose 4,6 dehydratase from Paramecium bursaria Chlorella virus (2006), Biochem. Biophys. Res. Commun., 339, 191-195.
[Tatnell 1993] Tatnell, P.J.; Russell, N.J.; Gacesa, P. A metabolic study of the activity of GDP-mannose dehydrogenase and concentrations of activated intermediates of alginate biosynthesis in Pseudomonas aeruginosa (1993), J. Gen. Microbiol., 139, 119-127.
[Leitao 1993] Leitao, J.H.; Sa-Correia, I. Oxygen-dependent alginate synthesis and enzymes in Pseudomonas aeruginosa (1993), J. Gen. Microbiol., 139, 441-445.
[Byun 2007] Byun, S.G.; Kim, M.D.; Lee, W.H.; Lee, K.J.; Han, N.S.; Seo, J.H. Production of GDP-L-fucose, L-fucose donor for fucosyloligosaccharide synthesis, in recombinant Escherichia coli (2007), Appl. Microbiol. Biotechnol., 74, 768-775.
[Fruscione 2008] Fruscione, F.; Sturla, L.; Duncan, G.; Van Etten, J.L.; Valbuzzi, P.; De Flora, A.; Di Zanni, E.; Tonetti, M. Differential role of NADP+ and NADPH in the activity and structure of GDP-D-mannose 4,6-dehydratase from two Chlorella viruses (2008), J. Biol. Chem., 283, 184-193.
[Kanda 2007] Kanda, Y.; Imai-Nishiya, H.; Kuni-Kamochi, R.; Mori, K.; Inoue, M.; Kitajima-Miyama, K.; Okazaki, A.; Iida, S.; Shitara, K.; Satoh, M. Establishment of a GDP-mannose 4,6-dehydratase (GMD) knockout host cell line: a new strategy for generating completely non-fucosylated recombinant therapeutics (2007), J. Biotechnol., 130, 300-310.
[Siddique 2009] Siddique, S.; Endres, S.; Atkins, J.M.; Szakasits, D.; Wieczorek, K.; Hofmann, J.; Blaukopf, C.; Urwin, P.E.; Tenhaken, R.; Grundler, F.M.; Kreil, D.P.; Bohlmann, H. Myo-inositol oxygenase genes are involved in the development of syncytia induced by Heterodera schachtii in Arabidopsis roots (2009), New Phytol., 184, 457-472.
[Ren 2010] Ren, Y.; Perepelov, A.V.; Wang, H.; Zhang, H.; Knirel, Y.A.; Wang, L.; Chen, W. Biochemical characterization of GDP-L-fucose de novo synthesis pathway in fungus Mortierella alpina (2010), Biochem. Biophys. Res. Commun., 391, 1663-1669.
[King 2009] King, J.D.; Poon, K.K.; Webb, N.A.; Anderson, E.M.; McNally, D.J.; Brisson, J.R.; Messner, P.; Garavito, R.M.; Lam, J.S. The structural basis for catalytic function of GMD and RMD, two closely related enzymes from the GDP-D-rhamnose biosynthesis pathway (2009), FEBS J., 276, 2686-2700.
[Jang 2010] Jang, M.; Lee, W.; Shin, S.; Han, N.; Seo, J.; Kim, M. Molecular cloning of the genes for GDP-mannose 4,6-dehydratase and GDP-L-fucose synthetase from Bacteroides thetaiotaomicron (2010), Food Sci. Biotechnol., 19, 849-855.
[Matsuo 2011] Matsuo, K.; Matsumura, T. Deletion of fucose residues in plant N-glycans by repression of the GDP-mannose 4,6-dehydratase gene using virus-induced gene silencing and RNA interference (2011), Plant Biotechnol. J., 9, 264-281.
[Chin 2013] Chin, Y.W.; Park, J.B.; Park, Y.C.; Kim, K.H.; Seo, J.H. Metabolic engineering of Corynebacterium glutamicum to produce GDP-L-fucose from glucose and mannose (2013), Bioprocess Biosyst. Eng., 36, 749-756.
[Matsuo 2014] Matsuo, K.; Kagaya, U.; Itchoda, N.; Tabayashi, N.; Matsumura, T. Deletion of plant-specific sugar residues in plant N-glycans by repression of GDP-D-mannose 4,6-dehydratase and beta-1,2-xylosyltransferase genes (2014), J. Biosci. Bioeng., 118, 448-454.
[Bisht 2012] Bisht, K.K.; Dudognon, C.; Chang, W.G.; Sokol, E.S.; Ramirez, A.; Smith, S. GDP-mannose-4,6-dehydratase is a cytosolic partner of tankyrase 1 that inhibits its poly(ADP-ribose) polymerase activity (2012), Mol. Cell. Biol., 32, 3044-3053.
[Sousa 2013] Sousa, S.A.; Feliciano, J.R.; Pinheiro, P.F.; Leitao, J.H. Biochemical and functional studies on the Burkholderia cepacia complex bceN gene, encoding a GDP-D-mannose 4,6-dehydratase (2013), PLoS ONE, 8, e56902.
[Nakayama 2013] Nakayama, K.; Moriwaki, K.; Imai, T.; Shinzaki, S.; Kamada, Y.; Murata, K.; Miyoshi, E. Mutation of GDP-mannose-4,6-dehydratase in colorectal cancer metastasis (2013), PLoS ONE, 8, e70298.
[Ayukawa 2012] Ayukawa, T.; Matsumoto, K.; Ishikawa, H.O.; Ishio, A.; Yamakawa, T.; Aoyama, N.; Suzuki, T.; Matsuno, K. Rescue of Notch signaling in cells incapable of GDP-L-fucose synthesis by gap junction transfer of GDP-L-fucose in Drosophila (2012), Proc. Natl. Acad. Sci. USA, 109, 15318-15323.